MNXR190708: Aerobactin Fe-loading reaction (spontaneous)

Reaction: Aerobactin = aerobactin + Fe(3+)
Not balanced or not checked.
Compounds:
- Aerobactin (MNXM1101937; biggM:arbtn_fe3), C22H33FeN4O13, charge -1, SMILES CC(=O)N(O)CCCCC(NC(=O)CC(O)(CC(=O)NC(CCCCN(O)C(C)=O)C(=O)[O-])C(=O)[O-])C(=O)[O-].[Fe+2]
- aerobactin (MNXM1101938; chebi:58396), C22H33N4O13, charge -3, SMILES CC(=O)N(O)CCCC[C@H](NC(=O)CC(O)(CC(=O)N[C@@H](CCCCN(O)C(C)=O)C(=O)[O-])C(=O)[O-])C(=O)[O-]
- Fe(3+) (MNXM1370984; chebi:29034), Fe, charge 3, SMILES [Fe+3]

The same reaction in each source database:
- BiGG ARBTNexs (Aerobactin Fe-loading reaction (spontaneous)): Aerobactin = Aerobactin minus Fe3 + Iron (Fe3+)
